Protoheme biosynthesis in Thiobacillus denitrificans (strain ATCC 25259 / T1)

Class: Porphyrin-containing compound metabolism

Sub-pathway: protoheme from protoporphyrin-IX
Step 1 of 1: Ferrochelatase, gene hemH (Tbd_2033), UniProt Q3SHA3, EC 4.98.1.1
  heme b + 2 H(+) = protoporphyrin IX + Fe(2+) [RHEA:22584]
  Location: Cytoplasm
  Evidence for the pathway: by sequence model
